Reaction: NADH + a carboxylate = an aldehyde + NAD(+) + H2O
Not balanced or not checked.

The same reaction in each source database:
- Rhea: an aldehyde + NAD(+) + H2O = a carboxylate + NADH + 2 H(+)

Names: aldehyde dehydrogenase (NAD(+)); aldehyde dehydrogenase [NAD(P)(+)]
EC numbers: 1.2.1.3 (aldehyde dehydrogenase (NAD(+))); 1.2.1.5 (aldehyde dehydrogenase [NAD(P)(+)])
Source identifiers: Rhea 16185
MetaNetX MNXR165784
